MonE, O-methyltransferase (MITE MITE0000399; uniprot UPI000005D0C6, genpept AAO65792.1)

Organism: Streptomyces cinnamonensis
Cluster: monensin (MIBiG BGC0000100)
Cofactors: SAM
Monensin 3-O-methyl transferase (SAM-dependent methyltransferase superfamily)

Reaction 1: methylation. MonE catalyzes O-methylation of the hydroxy group at C-3 of demethylmonensin
  *C(=O)C(C)C(O)C(C)C1OC2(CCC(C)(C3CCC(CC)(C4OC(C5OC(O)(CO)C(C)CC5C)CC4C)O3)O2)CC(O)C1C => *C(=O)C(C)C(OC)C(C)C1OC2(CCC(C)(C3CCC(CC)(C4OC(C5OC(O)(CO)C(C)CC5C)CC4C)O3)O2)CC(O)C1C (After hydroxylation by MonD and O-methylation by MonE, the ACP-bound product is hydrolysed by MonCII (thioesterase) to release free monensin A) [intermediate]
  reaction SMARTS: [#6:1]-[#6:2]-[#6:3]1(-[#6:30]2-[#6:34](-[#6:35])-[#6:33]-[#6:32](-[#6:36]3-[#6:45](-[#6:46])-[#6:44]-[#6:42](-[#6:43])-[#6:38](-[#6:40]-[#8:41])(-[#8:39])-[#8:37]-3)-[#8:31]-2)-[#8:7]-[#6:6](-[#6:8]2(-[#8:29]-[#6:12]3(-[#8:19]-[#6:18](-[#6:20](-[#6:22](-[#6:24](-[#6:26](=[#8:28])-[*])-[#6:25])-[#8:23])-[#6:21])-[#6:16](-[#6:17])-[#6:14](-[#8:15])-[#6:13]-3)-[#6:11]-[#6:10]-2)-[#6:9])-[#6:5]-[#6:4]-1>>[#6:1]-[#6:2]-[#6:3]1(-[#6:30]2-[#6:34](-[#6:35])-[#6:33]-[#6:32](-[#6:36]3-[#6:45](-[#6:46])-[#6:44]-[#6:42](-[#6:43])-[#6:38](-[#6:40]-[#8:41])(-[#8:39])-[#8:37]-3)-[#8:31]-2)-[#8:7]-[#6:6](-[#6:8]2(-[#8:29]-[#6:12]3(-[#8:19]-[#6:18](-[#6:20](-[#6:22](-[#6:24](-[#6:26](=[#8:28])-[*])-[#6:25])-[#8:23]-[#6])-[#6:21])-[#6:16](-[#6:17])-[#6:14](-[#8:15])-[#6:13]-3)-[#6:11]-[#6:10]-2)-[#6:9])-[#6:5]-[#6:4]-1
  evidence: Inference from genomic data and chemical structure, Knock-out studies; doi:10.1046/j.1365-2958.2003.03571.x, doi:10.3762/bjoc.10.34, doi:10.1038/s41467-023-41889-0

References: doi:10.1046/j.1365-2958.2003.03571.x, doi:10.3762/bjoc.10.34